Methionine Metabolism in Escherichia coli ABU 83972
Subsystem of iECABU_c1320, a genome-scale metabolic model of Escherichia coli ABU 83972. It holds 14 reactions and 13 genes.

reaction | equation | compartment | EC | gene rule | PMID
S-adenosylhomocysteine nucleosidase | S-Adenosyl-L-homocysteine + H2O → Adenine + S-Ribosyl-L-homocysteine | cytosol | 3.2.2.9 | pfs [ECABU_c01730] | -
S-ribosylhomocysteine cleavage enzyme | S-Ribosyl-L-homocysteine → 4,5-dihydroxy-2,3-pentanedione + L-Homocysteine | cytosol | 4.4.1.21 | luxS [ECABU_c29570] | -
4,5-dihydroxy-2,3-pentanedione cyclization (spontaneous) | 4,5-dihydroxy-2,3-pentanedione → (2R,4S)-2-methyl-2,4-dihydroxydihydrofuran-3-one | cytosol | - | none (spontaneous) | -
(2R,4S)-2-methyl-2,3,3,4-tetrahydroxytetrahydrofuran synthesis (spontaneous) | H2O + (2R,4S)-2-methyl-2,4-dihydroxydihydrofuran-3-one → (2R,4S)-2-methyl-2,3,3,4-tetrahydroxytetrahydrofuran | cytosol | - | none (spontaneous) | -
4,5-dihydroxy-2,3-pentanedione cyclization (spontaneous) | 4,5-dihydroxy-2,3-pentanedione → H2O + 4-hydroxy-5-methyl-3(2H)-furanone | cytosol | - | none (spontaneous) | -
Methionine synthase | 5-Methyltetrahydrofolate + L-Homocysteine → H+ + L-Methionine + 5,6,7,8-Tetrahydrofolate | cytosol | 2.1.1.13 | metH [ECABU_c45340] or metE [ECABU_c43110] | -
Methionine adenosyltransferase | ATP + H2O + L-Methionine → S-Adenosyl-L-methionine + Phosphate + Diphosphate | cytosol | 2.5.1.6 | metK [ECABU_c32280] | -
Methionine oxidation (spontaneous) | Hydrogen peroxide + L-Methionine → H2O + L-Methionine Sulfoxide | cytosol | - | none (spontaneous) | -
L-methionine-S-oxide reductase | L-Methionine Sulfoxide + Reduced thioredoxin → H2O + L-Methionine + Oxidized thioredoxin | cytosol | 1.8.4.14, 1.8.4.13 | (msrA [ECABU_c47880] and trxC [ECABU_c28840]) or (msrA [ECABU_c47880] and trxA [ECABU_c42610]) | -
Methionine oxidation 2 (spontaneous) | Hydrogen peroxide + L-Methionine → H2O + L-methionine-R-sulfoxide | cytosol | - | none (spontaneous) | -
L-methionine-R-sulfoxide reductase | L-methionine-R-sulfoxide + Reduced thioredoxin → H2O + L-Methionine + Oxidized thioredoxin | cytosol | 1.8.4.14 | (msrB [ECABU_c20370] and trxC [ECABU_c28840]) or (msrB [ECABU_c20370] and trxA [ECABU_c42610]) | -
Homoserine O-succinyltransferase | L-Homoserine + Succinyl-CoA → CoA + O-Succinyl-L-homoserine | cytosol | 2.3.1.46 | metA [ECABU_c45290] | -
O-succinylhomoserine lyase (L-cysteine) | L-Cysteine + O-Succinyl-L-homoserine → L-Cystathionine + H+ + Succinate | cytosol | 2.5.1.48 | metB [ECABU_c44460] | -
Cystathionine b-lyase | L-Cystathionine + H2O → L-Homocysteine + Ammonium + Pyruvate | cytosol | 4.4.1.8 | malY [ECABU_c18740] or metC [ECABU_c34110] | -

Genes: pfs, malY, metC, metA, msrA, trxC, trxA, msrB, metK, metH, metE, luxS, metB